PRKACA: innate immunity interactions
Curated in InnateDB. Organism: Homo sapiens.

ADRB2 physically associates with PRKACA (physical association). coimmunoprecipitation, epithelial cell, embryonic kidney cell line, PMID 10753752
AICDA is phosphorylated by PRKACA (phosphorylation reaction; AICDA as enzyme target, PRKACA as enzyme). protein kinase assay, PMID 16251902
PRKACA phosphorylates Map3k7 (phosphorylation reaction; PRKACA as enzyme, Map3k7 as enzyme target). protein kinase assay, PMID 25028512
PRKACA physically associates with MAP3K7 (physical association). anti tag coimmunoprecipitation, epithelial cell, embryonic kidney cell line, PMID 25028512